Regulator: TP53
Type: protein
Organism: Homo sapiens
Identifier: P04637
Protein name: Cellular tumor antigen p53

Targets:
- TP53 up-regulates Apoptosis (phenotype) (indirect). PMID 24212651
- TP53 up-regulates CYCS (indirect). PMID 19007744
- TP53 up-regulates Cell_death (phenotype) (indirect). PMID 24212651
- TP53 up-regulates RPS6K (protein family) (indirect). PMID 15073170
- TP53 up-regulates RPS6KA1 (indirect). PMID 15073170
- TP53 down-regulates Glycolysis (phenotype) (indirect). PMID 27692180
- TP53 down-regulates Proliferation (phenotype) (indirect). PMID 7667317
- TP53 up-regulates BAK1 by binding. PMID 15077116
- TP53 up-regulates BAX by binding. PMID 14963330, PMID 16151013
- TP53 up-regulates the activity of BAX by binding. PMID 14963330
- TP53 up-regulates CBP/p300 (complex) by binding. PMID 10207072
- TP53 up-regulates NFKB2 by binding. PMID 16990795
- TP53 up-regulates the activity of PHB by binding. PMID 16918502
- TP53 down-regulates the activity of BCL2 by binding. PMID 19007744
- TP53 down-regulates BIRC5 by binding. PMID 11714700
- TP53 down-regulates the activity of ETS1 by binding. PMID 14586398
- TP53 down-regulates the activity of G6PD by binding. PMID 21336310
- TP53 increases the expression of AIFM1 by transcriptional regulation. PMID 23506862
- TP53 increases the expression of AIFM2 by transcriptional regulation. PMID 12135761
- TP53 increases the expression of ANKRD11 by transcriptional regulation. PMID 18840648
- TP53 increases the expression of BAX by transcriptional regulation. PMID 7834749, PMID 9122197
- TP53 increases the expression of BBC3 by transcriptional regulation (indirect). PMID 16151013
- TP53 increases the expression of BID by transcriptional regulation. PMID 16151013
- TP53 increases the expression of CCNG1 by transcriptional regulation. PMID 7957050, PMID 9688532
- TP53 increases the expression of CDKN1A by transcriptional regulation. PMID 21524151, PMID 14522900, PMID 7566157, PMID 8242752
- TP53 increases the expression of CRYAB by transcriptional regulation. PMID 21556774
- TP53 increases the expression of CTSD by transcriptional regulation (indirect). PMID 10029407
- TP53 increases the expression of EGFR by transcriptional regulation (indirect). PMID 10029407
- TP53 increases the expression of FAS by transcriptional regulation. PMID 9841917
- TP53 increases the expression of FASLG by transcriptional regulation (indirect). PMID 9841917
- TP53 increases the expression of FNTA by transcriptional regulation (indirect). PMID 26469958
- TP53 increases the expression of FNTB by transcriptional regulation (indirect). PMID 26469958
- TP53 increases the expression of GADD45A by transcriptional regulation (indirect). PMID 23576563
- TP53 increases the expression of GLS2 by transcriptional regulation. PMID 22307140
- TP53 increases the expression of IL6 by transcriptional regulation (indirect). PMID 24737129
- TP53 increases the expression of KDM4B by transcriptional regulation. PMID 28073943
- TP53 increases the expression of MDM2 by transcriptional regulation (indirect). PMID 7958853
- TP53 up-regulates the quantity of MLH1 by transcriptional regulation. PMID 15781865
- TP53 increases the expression of MMP2 by transcriptional regulation (indirect). PMID 10029407
- TP53 increases the expression of NDRG1 by transcriptional regulation (indirect). PMID 15377670
- TP53 increases the expression of NLRC4 by transcriptional regulation (indirect). PMID 15580302
- TP53 increases the expression of NOXA1 by transcriptional regulation. PMID 19879762
- TP53 increases the expression of NR4A3 by transcriptional regulation. PMID 30455429
- TP53 increases the expression of OGG1 by transcriptional regulation. PMID 16293709
- TP53 increases the expression of PERP by transcriptional regulation (indirect). PMID 10733530
- TP53 increases the expression of PMAIP1 by transcriptional regulation (indirect). PMID 10807576, PMID 14500851
- TP53 up-regulates the quantity of PMS2 by transcriptional regulation. PMID 15781865
- TP53 increases the expression of SCO2 by transcriptional regulation. PMID 27692180
- TP53 increases the expression of SIAH1 by transcriptional regulation. PMID 20181957, PMID 14985507
- TP53 increases the expression of THBS1 by transcriptional regulation (indirect). PMID 10029407
- TP53 increases the expression of TIGAR by transcriptional regulation. PMID 27803158
- TP53 increases the expression of TNFRSF10B by transcriptional regulation (indirect). PMID 15964798, PMID 14585074
- TP53 increases the expression of VCAN by transcriptional regulation. PMID 12438652
- TP53 increases the expression of ZDHHC5 by transcriptional regulation. PMID 28775165
- TP53 increases the expression of ZNF365 by transcriptional regulation. PMID 23776040
- TP53 represses the expression of ABCB1 by transcriptional regulation (indirect). PMID 10029407
- TP53 represses the expression of AFP by transcriptional regulation (indirect). PMID 14522900
- TP53 represses the expression of BCL2 by transcriptional regulation (indirect). PMID 10329733
- TP53 represses the expression of BIRC5 by transcriptional regulation (indirect). PMID 11965534
- TP53 represses the expression of DRAM2 by transcriptional regulation (indirect). PMID 30755245
- TP53 represses the expression of FGF2 by transcriptional regulation (indirect). PMID 10029407
- TP53 represses the expression of GMPS by transcriptional regulation. PMID 27939741
- TP53 represses the expression of HK2 by transcriptional regulation. PMID 27692180
- TP53 represses the expression of HR by transcriptional regulation (indirect). PMID 15489903
- TP53 represses the expression of Hexokinase (protein family) by transcriptional regulation. PMID 27692180
- TP53 represses the expression of LRBA by transcriptional regulation (indirect). PMID 15064745
- TP53 represses the expression of MGMT by transcriptional regulation (indirect). PMID 17564708
- TP53 represses the expression of RLIM by transcriptional regulation (indirect). PMID 23650532
- TP53 represses the expression of SLC2A1 by transcriptional regulation. PMID 27692180
- TP53 represses the expression of SLC2A4 by transcriptional regulation. PMID 27692180
- TP53 represses the expression of TBXAS1 by transcriptional regulation (indirect). PMID 14586398